miaA to hfq operon
Bacillus subtilis 168, SubtiWiki

Genes in order:
1. miaA (BSU_17330): tRNA isopentenylpyrophosphate transferase
2. hfq (BSU_17340): RNA chaperone

Sigma factor: sigE
